MNXR147705: 2-deoxy-alpha-D-glucoside deoxyglucohydrolase

Reaction: 2-Deoxy-D-glucose (MNXM1364319) + Alcohol (MNXM730842) = a 2-deoxy-alpha-D-glucoside (MNXM6699) + H2O (WATER)
Not balanced or not checked.
EC numbers: 3.2.1.112 (2-deoxyglucosidase)

The same reaction in each source database:
- KEGG R02588 (2-deoxy-alpha-D-glucoside deoxyglucohydrolase): 2-Deoxy-alpha-D-glucoside + H2O <=> Alcohol + 2-Deoxy-D-glucose
